Reaction: acetylacetone + H(+) + NADPH = compound 0000420 + NADP(+)
Mass and charge balanced.
Compounds:
- acetylacetone (MNXM1364484; chebi:14750), C5H8O2, charge 0, SMILES CC(=O)CC(C)=O
- H(+) (MNXM1; mnx:PROTON), H, charge 1, SMILES [H+]
- NADPH (MNXM738702; chebi:57783), C21H26N7O17P3, charge -4, SMILES NC(=O)C1=CN([C@@H]2O[C@H](COP(=O)([O-])OP(=O)([O-])OC[C@H]3O[C@@H](N4C=NC5=C4N=CN=C5N)[C@H](OP(=O)([O-])[O-])[C@@H]3O)[C@@H](O)[C@H]2O)C=CC1
- compound 0000420 (MNXM166393; envipathM:4fd7f3e0-dd25-43ac-9453-dda3e52396e4/compound/75c70138-9622-46c5-b8db-594a91ddb489), C5H10O2, charge 0, SMILES CC(=O)CC(C)O
- NADP(+) (MNXM5; chebi:58349), C21H25N7O17P3, charge -3, SMILES NC(=O)C1=CC=C[N+]([C@@H]2O[C@H](COP(=O)([O-])OP(=O)([O-])OC[C@H]3O[C@@H](N4C=NC5=C4N=CN=C5N)[C@H](OP(=O)([O-])[O-])[C@@H]3O)[C@@H](O)[C@H]2O)=C1

The same reaction in each source database:
- SABIO-RK: H+ + NADPH + 2,4-Pentanedione = NADP+ + 4-Hydroxypentan-2-one

Names: 20alpha-hydroxysteroid dehydrogenase
EC numbers: 1.1.1.149 (20alpha-hydroxysteroid dehydrogenase)
Source identifiers: SABIO-RK 10640
MetaNetX MNXR129906
